EC 1.2.1.19, aminobutyraldehyde dehydrogenase (SABIO-RK enzyme)
Other names: 4-aminobutanal:NAD+ 1-oxidoreductase; gamma-guanidinobutyraldehyde dehydrogenase (ambiguous); ABAL dehydrogenase; 4-aminobutyraldehyde dehydrogenase; 4-aminobutanal dehydrogenase; gamma-aminobutyraldehyde dehydroganase; 1-pyrroline dehydrogenase; ABALDH; YdcW
Class: Oxidoreductases > Acting on the aldehyde or oxo group of donors > With NAD(+) or NADP(+) as acceptor

Reactions measured:
- NAD+ + H2O + Glycolaldehyde <-> NADH + H+ + Glycolate
- NAD+ + H2O + Methylglyoxal <-> Pyruvate + NADH + H+
- H2O + NADP+ + Methylglyoxal <-> Pyruvate + H+ + NADPH
- H2O + NADP+ + Acetaldehyde <-> H+ + NADPH + Acetate
- NAD+ + H2O + Acetaldehyde <-> NADH + H+ + Acetate
- NAD+ + H2O + Formaldehyde <-> NADH + H+ + Formate
- NAD+ + H2O + Benzaldehyde <-> NADH + H+ + Benzoate
- H2O + NADP+ + Benzaldehyde <-> H+ + NADPH + Benzoate
- H2O + NADP+ + 4-Aminobutanal <-> H+ + NADPH + 4-Aminobutanoate
- NAD+ + H2O + Phenylacetaldehyde <-> NADH + H+ + Phenylacetic acid
- H2O + NADP+ + Phenylacetaldehyde <-> H+ + NADPH + Phenylacetic acid
- NAD+ + H2O + 4-Aminobutanal <-> NADH + H+ + 4-Aminobutanoate
- NAD+ + H2O + Betaine aldehyde <-> NADH + H+ + Betaine
- H2O + NADP+ + Betaine aldehyde <-> H+ + NADPH + Betaine
- NAD+ + H2O + Butanal <-> NADH + H+ + Butanoate
- NAD+ + H2O + Glyceraldehyde <-> NADH + H+ + Glycerate
- NAD+ + H2O + Pentanal <-> NADH + H+ + Pentanoate
- H2O + NADP+ + Propanal <-> H+ + NADPH + Propanoate
- NAD+ + H2O + p-Nitrobenzaldehyde <-> NADH + H+ + p-Nitrobenzoate
- H2O + NADP+ + Glyceraldehyde <-> H+ + NADPH + Glycerate
- NAD+ + H2O + Propanal <-> NADH + H+ + Propanoate
- NAD+ + H2O + 3-Methylbutanal <-> NADH + H+ + Isovaleric acid
- H2O + NADP+ + Glycolaldehyde <-> H+ + NADPH + Glycolate
- H2O + NADP+ + Butanal <-> H+ + NADPH + Butanoate
- H2O + NADP+ + Pentanal <-> H+ + NADPH + Pentanoate
- H2O + NADP+ + 3-Methylbutanal <-> H+ + NADPH + Isovaleric acid
- H2O + NADP+ + Undecanal <-> H+ + NADPH + Undecanoate
- NAD+ + H2O + Undecanal <-> NADH + H+ + Undecanoate
- H2O + NADP+ + p-Nitrobenzaldehyde <-> H+ + NADPH + p-Nitrobenzoate
- NAD+ + 2 H2O + 1-Pyrroline <-> NADH + H+ + 4-Aminobutanoate